Schematic of data and resource driven strategy for microalgal bioengineering
Bioengineering of Microalgae: Recent Advances, Perspectives, and Regulatory Challenges for Industrial Application. Gulshan Kumar, et al. Front Bioeng Biotechnol. 2020;8:914. PMC7494788, F1

The schematic of data and resource driven strategy for microalgal bioengineering. (A) Resource generation and enrichment: The high-throughput technologies, intense computation and bioinformatic analysis, and the extensive research interest on microalgae can generate high-quality curated data. The genomic and transcriptomic data of model organisms provides a basic understanding of the biosynthetic pathway. This imperative information is aided by proteomics and metabolomics that offers functional insights for bioproduct discovery in microalgae. Also, the metabolomic data can be implemented to novel microbial isolates with limited genomic and transcriptomic information. (B) Strain development and resource refinement: The leads from metabolic models and the use of state-of-the-art technologies, such as genome-editing and high-throughput variant selection can be used for microalgae strain development. Often the metabolic flux shifts of the mutants implies an organism's evolution to optimize flux rearrangement. The objective of the flux balance shift can be biomass production or enhanced production of desired product. Moreover, the information obtained from fine-tuned modeling and genomic-editing experiments create resource avenues for further discoveries.
